Pathway: lipoprotein biosynthesis (signal peptide cleavage)
Organism: Salmonella newport (strain SL254)

Class: Protein modification

Member: Lipoprotein signal peptidase, gene lspA (SNSL254_A0051), UniProt B4T6H3, EC 3.4.23.36
  Release of signal peptides from bacterial membrane prolipoproteins. Hydrolyzes -Xaa-Yaa-Zaa-|-(S,diacylglyceryl)Cys-, in which Xaa is hydrophobic (preferably Leu), and Yaa (Ala or Ser) and Zaa (Gly or Ala) have small, neutral side chains.
  Location: Cell inner membrane; Multi-pass membrane protein
  Evidence for the pathway: by sequence model
